Hoxc6 (MGI:MGI:96197)
Organism: Mus musculus
Type: Gene Ontology causal activity model

Annotated activities:
- Hoxc6 acts causally upstream of or within embryonic skeletal system development (results in development of C7 vertebra) [genetic interaction: PMID 17626057]
- Hoxc6 acts causally upstream of or within anterior/posterior pattern specification (occurs in C6 vertebra) [genetic interaction: PMID 17626057]
- Hoxc6 acts causally upstream of or within embryonic skeletal system development (results in development of T4 vertebra) [genetic interaction: PMID 17626057]
- Hoxc6 acts causally upstream of or within embryonic skeletal system development (results in development of T1 vertebra) [genetic interaction: PMID 17626057]
- Hoxc6 acts causally upstream of or within anterior/posterior pattern specification (occurs in T2 vertebra) [genetic interaction: PMID 17626057]
- Hoxc6 acts causally upstream of or within embryonic skeletal system development (results in development of T6 vertebra) [genetic interaction: PMID 17626057]
- Hoxc6 acts causally upstream of or within embryonic skeletal system development (results in development of T3 vertebra) [genetic interaction: PMID 17626057]
- Hoxc6 acts causally upstream of or within anterior/posterior pattern specification (occurs in T4 vertebra) [genetic interaction: PMID 17626057]
- Hoxc6 acts causally upstream of or within anterior/posterior pattern specification (occurs in T1 vertebra) [genetic interaction: PMID 17626057]
- Hoxc6 acts causally upstream of or within anterior/posterior pattern specification (occurs in C7 vertebra) [genetic interaction: PMID 17626057]
- Hoxc6 acts causally upstream of or within embryonic skeletal system development (results in development of sternum) [genetic interaction: PMID 17626057]
- Hoxc6 acts causally upstream of or within embryonic skeletal system development (results in development of T5 vertebra) [genetic interaction: PMID 17626057]
- Hoxc6 acts causally upstream of or within anterior/posterior pattern specification (occurs in rib) [genetic interaction: PMID 17626057]
- Hoxc6 acts causally upstream of or within anterior/posterior pattern specification (occurs in T5 vertebra) [genetic interaction: PMID 17626057]
- Hoxc6 acts causally upstream of or within embryonic skeletal system development (results in development of C6 vertebra) [genetic interaction: PMID 17626057]
- Hoxc6 acts causally upstream of or within embryonic skeletal system development (results in development of rib) [genetic interaction: PMID 17626057]
- Hoxc6 acts causally upstream of or within anterior/posterior pattern specification (occurs in sternum) [genetic interaction: PMID 17626057]
- Hoxc6 acts causally upstream of or within embryonic skeletal system development (results in development of T2 vertebra) [genetic interaction: PMID 17626057]
- Hoxc6 acts causally upstream of or within anterior/posterior pattern specification (occurs in T3 vertebra) [genetic interaction: PMID 17626057]
- Hoxc6 acts causally upstream of or within anterior/posterior pattern specification (occurs in T6 vertebra) [genetic interaction: PMID 17626057]